# muramoyltetrapeptide carboxypeptidase
KEGG ortholog K01297
Symbol: ldcA
EC: 3.4.17.13

## Functional classification
  KEGG Orthology (KO) > Brite Hierarchies > Protein families: metabolism > Peptidases and inhibitors
  KEGG Orthology (KO) > Brite Hierarchies > Protein families: metabolism > Peptidoglycan biosynthesis and degradation proteins
  Enzymes > 3. Hydrolases > 3.4  Acting on peptide bonds (peptidases) > 3.4.17  Metallocarboxypeptidases > 3.4.17.13  muramoyltetrapeptide carboxypeptidase
  Peptidases and inhibitors > Serine peptidases > Family S66
  Peptidoglycan biosynthesis and degradation proteins > Precursor biosynthesis > Carboxypeptidase

## Genes in model organisms
  Escherichia coli K-12 MG1655: ldcA
  Bacillus subtilis subsp. subtilis 168: ykfA
  Pseudomonas aeruginosa PAO1: PA5198
  Synechocystis sp. PCC 6803: slr1534

## Cross-references
  COG: COG1619

## References
  Herve M et al. Biochemical characterization and physiological properties of Escherichia coli UDP-N-acetylmuramate:L-alanyl-gamma-D-glutamyl-meso-diaminopimelate ligase. J Bacteriol 189:3987-95 (2007) doi:10.1128/JB.00087-07
